Published model iMO1056: Glyoxylate Metabolism
Organism: Pseudomonas aeruginosa PAO1
1 reaction and 1 gene.
The model file names no subsystems; reactions are grouped by the subsystem or pathway that their identifiers have in BiGG, VMH, KEGG or MetaCyc, so a group may be only a fragment of its pathway.

1. glycerate kinase, EC 2.7.1.31
   ATP + (R)-Glycerate → 3-Phospho-D-glycerate + ADP + H+  (cytosol)
   Genes: PA1052